Novclobiocin 104
KEGG compound C12473

## Properties
Formula: C29H32ClNO10
Exact mass: 589.1715
Mol weight: 590.02

## Reactions
Novclobiocin 105 + S-Adenosyl-L-methionine <=> Novclobiocin 104 + S-Adenosyl-L-homocysteine (R06774)
Novclobiocin 104 + Pyrrole-2-carbonyl-[pcp] <=> Clorobiocin (R06775)

## Pathways
Novobiocin biosynthesis (map00401)
Biosynthesis of secondary metabolites (map01110)

## Classification
Glycosides > O-glycosides > Coumarin glycosides

## Cross-references
PubChem: 582863
ChEBI: 31921
NIKKAJI: J2.783.684D
